Dikicioglu2018 - Genome-scale metabolic model of Saccharomyces cerevisiae including comprehensive iron metabolism network (BioModels MODEL1709260000): Amino sugar and nucleotide sugar metabolism
Organism: Saccharomyces cerevisiae S288C
14 reactions and 16 genes.
The model assigns no subsystems; reactions are grouped by the KEGG pathway of their KEGG reaction, so a group may be only a fragment of its pathway.

1. galactokinase
   ATP + D-galactose → ADP + alpha-D-galactose 1-phosphate + H+  (cytoplasm)
   Genes: GAL1
   KEGG R01092

2. galactose-1-phosphate uridylyltransferase
   alpha-D-galactose 1-phosphate + H+ + UTP → diphosphate + UDP-D-galactose  (cytoplasm)
   Genes: GAL7
   KEGG R00502

3. UDPglucose--hexose-1-phosphate uridylyltransferase
   alpha-D-galactose 1-phosphate + UDP-D-glucose ⇌ D-glucose 1-phosphate + UDP-D-galactose  (cytoplasm)
   Genes: GAL7
   KEGG R00955

4. UTP-glucose-1-phosphate uridylyltransferase
   D-glucose 1-phosphate + H+ + UTP ⇌ diphosphate + UDP-D-glucose  (cytoplasm)
   Genes: UGP1
   Evidence: PMID 7588797
   KEGG R00289

5. glutamine-fructose-6-phosphate transaminase
   D-fructose 6-phosphate + L-glutamine → alpha-D-glucosamine 6-phosphate + L-glutamate  (cytoplasm)
   Genes: GFA1
   Evidence: PMID 2656689
   KEGG R00768

6. N-acetylglucosamine-6-phosphate synthase
   acetyl-CoA + alpha-D-glucosamine 6-phosphate ⇌ CoA + H+ + N-acetyl-D-glucosamine 6-phosphate  (cytoplasm)
   Genes: GNA1
   Evidence: PMID 9867860
   KEGG R02058

7. phosphoacetylglucosamine mutase
   N-acetyl-D-glucosamine 6-phosphate ⇌ N-acetyl-alpha-D-glucosamine 1-phosphate  (cytoplasm)
   Genes: PCM1
   Evidence: PMID 8174553
   KEGG R08193

8. UDP-N-acetylglucosamine diphosphorylase
   H+ + N-acetyl-alpha-D-glucosamine 1-phosphate + UTP ⇌ diphosphate + UDP-N-acetyl-alpha-D-glucosamine  (cytoplasm)
   Genes: QRI1
   Evidence: PMID 16408321
   KEGG R00416

9. chitin synthase
   UDP-N-acetyl-alpha-D-glucosamine → chitin + H+ + UDP  (cytoplasm)
   Genes: CHS3 or CHS2 or CHS1
   Evidence: PMID 16408321
   KEGG R02335

10. chitin deacetylase
   chitin [cytoplasm] + H2O [cytoplasm] → acetate [cytoplasm] + chitosan [cell envelope] + H+ [cytoplasm]
   Genes: CDA1 or CDA2
   KEGG R02333

11. phosphoglucosamine mutase
   alpha-D-glucosamine 1-phosphate ⇌ alpha-D-glucosamine 6-phosphate  (cytoplasm)
   Genes: PCM1
   Evidence: PMID 8174553
   KEGG R02060

12. hexokinase (D-mannose:ATP)
   ATP + D-mannose → ADP + D-mannose 6-phosphate + H+  (cytoplasm)
   Genes: HXK1 or HXK2
   KEGG R01326

13. phosphomannomutase
   D-mannose 1-phosphate ⇌ D-mannose 6-phosphate  (cytoplasm)
   Genes: SEC53
   KEGG R01818

14. mannose-1-phosphate guanylyltransferase
   D-mannose 1-phosphate + GTP + H+ → diphosphate + GDP-alpha-D-mannose  (cytoplasm)
   Genes: PSA1
   KEGG R00885